MNXR160439: Omega-3 desaturase (22:6(4Z,7Z,10Z,13Z,16Z,19Z)/20:4(8Z,11Z,14Z,17Z))(PC sn-2)

Reaction: Phosphatidylcholine(22:6(4Z,7Z,10Z,13Z,16Z,19Z)/20:4(8Z,11Z,14Z,17Z)) + 2 Ferrocytochrome b5 + 2 NAD(+) + 2 H2O = Phosphatidylcholine(22:6(4Z,7Z,10Z,13Z,16Z,19Z)/20:3(8Z,11Z,14Z)) + 2 NADH + 2 Ferricytochrome b5 + O2
Not balanced or not checked.
Compounds:
- Phosphatidylcholine(22:6(4Z,7Z,10Z,13Z,16Z,19Z)/20:4(8Z,11Z,14Z,17Z)) (MNXM1093818; biggM:pc226n3203n3)
- Ferrocytochrome b5 (MNXM726614; biggM:focytb5)
- NAD(+) (MNXM8; chebi:57540), C21H26N7O14P2, charge -1, SMILES NC(=O)C1=CC=C[N+]([C@@H]2O[C@H](COP(=O)([O-])OP(=O)([O-])OC[C@H]3O[C@@H](N4C=NC5=C4N=CN=C5N)[C@H](O)[C@@H]3O)[C@@H](O)[C@H]2O)=C1
- H2O (WATER; mnx:WATER), H2O, charge 0, SMILES [H]O[H]
- Phosphatidylcholine(22:6(4Z,7Z,10Z,13Z,16Z,19Z)/20:3(8Z,11Z,14Z)) (MNXM1093819; biggM:pc226n3203n6)
- NADH (MNXM10; chebi:57945), C21H27N7O14P2, charge -2, SMILES NC(=O)C1=CN([C@@H]2O[C@H](COP(=O)([O-])OP(=O)([O-])OC[C@H]3O[C@@H](N4C=NC5=C4N=CN=C5N)[C@H](O)[C@@H]3O)[C@@H](O)[C@H]2O)C=CC1
- Ferricytochrome b5 (MNXM726596; biggM:ficytb5)
- O2 (MNXM735438; chebi:15379), O2, charge 0, SMILES O=O

The same reaction in each source database:
- BiGG PCW3DS_DHA_ETA_sn2_c (Omega-3 desaturase (22:6(4Z,7Z,10Z,13Z,16Z,19Z)/20:4(8Z,11Z,14Z,17Z))(PC sn-2)): 2 H2O H2O + 2 Nicotinamide adenine dinucleotide + 2 Ferrocytochrome b5 + Phosphatidylcholine(22:6(4Z,7Z,10Z,13Z,16Z,19Z)/20:4(8Z,11Z,14Z,17Z)) = 2 Nicotinamide adenine dinucleotide - reduced + O2 O2 + 2 Ferricytochrome b5 + Phosphatidylcholine(22:6(4Z,7Z,10Z,13Z,16Z,19Z)/20:3(8Z,11Z,14Z))
